Relations of Homo sapiens PLAAT2 in HumanCyc, through Pathway Commons
These relations were computed from reaction records, so a cited paper may support only one of the underlying steps.

PLAAT2 catalyses a step that follows the step catalysed by CEPT1 [PMID 10191259, 10893425, 12216837, 12221122, 17132865, 22605381 and 2 more]; CHPT1 [PMID 22825852]; LPCAT1 [PMID 16243729, 16704971, 16864775, 17182612, 18195019, 18458083 and 4 more]; LPCAT2 [PMID 16243729, 16704971, 16864775, 17182612, 18195019, 18458083 and 4 more]; LPCAT3 [PMID 16243729, 16704971, 16864775, 17182612, 18195019, 18287005 and 7 more]; LPCAT4 [PMID 16243729, 16704971, 16864775, 17182612, 18195019, 18287005 and 7 more]; PEDS1 [PMID 4150797, 24747663]; PISD [PMID 22825852]; PTDSS2 [PMID 19014349, 22825852]; SELENOI [PMID 10191259, 10893425, 12216837, 12221122, 17132865, 22605381 and 2 more].